RPLP2: innate immunity interactions
Curated in InnateDB. Organism: Homo sapiens.

- RPLP2 physically interacts with CTNNB1 (physical interaction). coimmunoprecipitation, kidney cell line, PMID 15492215